hsa-miR-5000-3p
Mus musculus, miRTarBase

Content: experimentally tested microRNA to target interactions; genes are those of the organism named

Weak evidence from HITS-CLIP聽, PMID 24038734 (1):
Vav3
